Proposed H4MPT biosynthetic pathway
Identification of a Unique Radical S-Adenosylmethionine Methylase Likely Involved in Methanopterin Biosynthesis in Methanocaldococcus jannaschii. Kylie D. Allen, et al. J Bacteriol. 2014 Sep;196(18):3315-3323. PMC4135684, F5

Proposed H4MPT biosynthetic pathway. R is H or CH3.
